Organism: Homo sapiens (part 2 of 2)

Steps (the source gives no order; links and order are inferred where one step's product is used by another), 759 in all:

Step 412: Phosphorylation
Equation: INSR => INSR {O4'-phospho-tyrosine at 1189}
Takes place in: cytoplasm

Step 413: Phosphorylation
Equation: DYRK4 => DYRK4 {O4'-phospho-tyrosine at 264}

Step 414: Phosphorylation
Equation: PTPRR => PTPRR {phosphorylated}
Takes place in: cytoplasm
Enzyme or catalyst: MAPK7
References, PMID: 12042304

Step 415: Phosphorylation
Equation: TLN1 => TLN1 {O4'-phospho-tyrosine at 26, O4'-phospho-tyrosine at 2530, O4'-phospho-tyrosine at 70}

Step 416: Phosphorylation
Equation: CSK => CSK {O4'-phospho-tyrosine at 184}
Takes place in: cytoplasm

Step 417: Phosphorylation
Equation: BAIAP2 => BAIAP2 {O4'-phospho-tyrosine at 337}

Step 418: Phosphorylation
Equation: SCRIB => SCRIB {O4'-phospho-tyrosine at 1360}

Step 419: Protein cleavage
Equation: CBL => CBL
Takes place in: cytoplasm

Step 420: Phosphorylation
Equation: MAP2K5 => MAP2K5 {phosphorylated}
Takes place in: cytoplasm
Enzyme or catalyst: MAP3K3
References, PMID: 10593883

Step 421: Phosphorylation
Equation: FRK => FRK {O4'-phospho-tyrosine at 497, O4'-phospho-tyrosine at 46}
Takes place in: cytoplasm

Step 422: Phosphorylation
Equation: CALM2 => CALM2 {O4'-phospho-tyrosine at 100}

Step 423: Phosphorylation
Equation: ENSA => ENSA {O4'-phospho-tyrosine at 86}

Step 424: Phosphorylation
Equation: MYH9 => MYH9 {O4'-phospho-tyrosine at 1408}
Takes place in: cytoplasm

Step 425: Phosphorylation
Equation: KHDRBS1 => KHDRBS1 {O4'-phospho-tyrosine at 440}
Takes place in: cytoplasm
Enzyme or catalyst: PTK6
References, PMID: 16179349, 1976247

Step 426: Phosphorylation
Equation: MAPK1 => MAPK1 {O4'-phospho-tyrosine at 187}
Takes place in: cytoplasm

Step 427: Phosphorylation
Equation: LCK => LCK {O4'-phospho-tyrosine at 505}
Takes place in: cytoplasm

Step 428: Phosphorylation
Equation: RPS6KA2 => RPS6KA2 {O-phospho-serine at 377, O-phospho-threonine at 356}
Takes place in: cytoplasm

Step 429: Phosphorylation
Equation: RHOA => RHOA {O4'-phospho-tyrosine at 156}
Takes place in: cytoplasm

Step 430: Acetylation
Equation: HIST3H3 (H3-4) => HIST3H3 (H3-4) {n-acetyl-lysine at 15}
Takes place in: cytoplasm
Enzyme or catalyst: HAT1
References, PMID: 10911985

Step 431: Phosphorylation
Equation: OTUD6B => OTUD6B {O4'-phospho-tyrosine at 302}
Takes place in: cytoplasm

Step 432: Phosphorylation
Equation: ITLN2 => ITLN2 {phosphorylated}
Takes place in: cytoplasm

Step 433: Phosphorylation
Equation: KIT => KIT {O4'-phospho-tyrosine at 703}
Takes place in: cytoplasm

Step 434: Phosphorylation
Equation: STAT5B => STAT5B {O-phospho-serine at 731}
Takes place in: cytoplasm

Step 435: Phosphorylation
Equation: S100A11 => S100A11 {O4'-phospho-tyrosine at 30}
Takes place in: cytoplasm

Step 436: Phosphorylation
Equation: EPS8 => EPS8 {phosphorylated}
Takes place in: cytoplasm
Enzyme or catalyst: SRC
References, PMID: 10395945

Step 437: Phosphorylation
Equation: EGFR => EGFR {O4'-phospho-tyrosine at 1197, O4'-phospho-tyrosine at 1092, O4'-phospho-tyrosine at 1172, O4'-phospho-tyrosine at 1110, O4'-phospho-tyrosine at 1016}
Takes place in: cytoplasm
Enzyme or catalyst: EGFR
References, PMID: 2543678, 2783412, 3494472, 16273093, 9335547, 2994718

Step 438: Ubiquitination
Equation: PLCE1 => PLCE1 {ubiquitinated lysine}
Takes place in: cytoplasm

Step 439: Phosphorylation
Equation: PTK2 => PTK2 {O4'-phospho-tyrosine at 861, O4'-phospho-tyrosine at 576, O4'-phospho-tyrosine at 577}
Takes place in: cytoplasm

Step 440: Phosphorylation
Equation: VIM => VIM {phosphorylated}
Takes place in: cytoplasm

Step 441: Phosphorylation
Equation: EPS15 => EPS15 {O4'-phospho-tyrosine at 850}
Takes place in: cytoplasm
Enzyme or catalyst: EGFR
References, PMID: 10953014, 15314609

Step 442: Phosphorylation
Equation: BCAR3 => BCAR3 {O4'-phospho-tyrosine at 266}
Takes place in: cytoplasm

Step 443: Phosphorylation
Equation: SHB => SHB {O4'-phospho-tyrosine at 114, O4'-phospho-tyrosine at 246, O4'-phospho-tyrosine at 268}

Step 444: Phosphorylation
Equation: IRS2 => IRS2 {O4'-phospho-tyrosine at 653, O4'-phospho-tyrosine at 742, O4'-phospho-tyrosine at 598, O4'-phospho-tyrosine at 823, O4'-phospho-tyrosine at 675}
Takes place in: cytoplasm

Step 445: Phosphorylation
Equation: GRB2 => GRB2 {phosphorylated}
Takes place in: cytoplasm

Step 446: Phosphorylation
Equation: GRB2 => GRB2 {O4'-phospho-tyrosine at 209}
Takes place in: cytoplasm
Enzyme or catalyst: EGFR
References, PMID: 11726515

Step 447: Phosphorylation
Equation: ACP1 => ACP1 {O4'-phospho-tyrosine at 132}

Step 448: Phosphorylation
Equation: HIPK3 => HIPK3 {O4'-phospho-tyrosine at 359}
Takes place in: cytoplasm

Step 449: Phosphorylation
Equation: IQGAP1 => IQGAP1 {O4'-phospho-tyrosine at 1510}
Takes place in: cytoplasm

Step 450: Phosphorylation
Equation: ANTXR1 => ANTXR1 {phosphorylated}

Step 451: Phosphorylation
Equation: MAP2K2 => MAP2K2 {phosphorylated}
Takes place in: cytoplasm

Step 452: Phosphorylation
Equation: MARVELD2 => MARVELD2 {O4'-phospho-tyrosine at 23}

Step 453: Phosphorylation
Equation: EPHA2 => EPHA2 {O4'-phospho-tyrosine at 588, O4'-phospho-tyrosine at 594, O4'-phospho-tyrosine at 772, O4'-phospho-tyrosine at 575}
Takes place in: cytoplasm

Step 454: Phosphorylation
Equation: RIN1 => RIN1 {O4'-phospho-tyrosine at 36}

Step 455: Phosphorylation
Equation: MAGI1 => MAGI1 {O4'-phospho-tyrosine at 376}

Step 456: Phosphorylation
Equation: CTTN => CTTN {O4'-phospho-tyrosine at 446, O4'-phospho-tyrosine at 154, O4'-phospho-tyrosine at 421}
Takes place in: cytoplasm

Step 457: Phosphorylation
Equation: PDCD6IP => PDCD6IP {phosphorylated}
Takes place in: cytoplasm

Step 458: Phosphorylation
Equation: EPHB1 => EPHB1 {O4'-phospho-tyrosine at 600, O4'-phospho-tyrosine at 594}

Step 459: Ubiquitination
Equation: EGFR => EGFR {ubiquitinated lysine}
Takes place in: cytoplasm
Enzyme or catalyst: CBLB
References, PMID: 10542134

Step 460: Phosphorylation
Equation: GPRC5A => GPRC5A {O4'-phospho-tyrosine at 347, O4'-phospho-tyrosine at 350, O4'-phospho-tyrosine at 317, O4'-phospho-tyrosine at 320}

Step 461: Phosphorylation
Equation: PTPN11 => PTPN11 {phosphorylated}
Takes place in: cytoplasm
Enzyme or catalyst: MAPK3
References, PMID: 8197172

Step 462: Phosphorylation
Equation: MAP4K5 => MAP4K5 {O4'-phospho-tyrosine at 401}

Step 463: Phosphorylation
Equation: PTEN => PTEN {O-phospho-serine at 380}
Takes place in: cytoplasm

Step 464: Phosphorylation
Equation: CSTB => CSTB {O4'-phospho-tyrosine at 97}
Takes place in: cytoplasm

Step 465: Phosphorylation
Equation: EGFR => EGFR {O-phospho-threonine at 678, O-phospho-threonine at 693}
Takes place in: cytoplasm
Enzyme or catalyst: PRKD1
References, PMID: 10523301, 2987962, 2984676

Step 466: Phosphorylation
Equation: PXN => PXN {O4'-phospho-tyrosine at 31, O-phospho-serine at 85, O4'-phospho-tyrosine at 118, O4'-phospho-tyrosine at 88}
Takes place in: cytoplasm

Step 467: Phosphorylation
Equation: ARHGEF7 => ARHGEF7 {phosphorylated}
Takes place in: cytoplasm

Step 468: Phosphorylation
Equation: PTPRK => PTPRK {O4'-phospho-tyrosine at 806, O4'-phospho-tyrosine at 859}
Takes place in: cytoplasm

Step 469: Phosphorylation
Equation: EPHB2 => EPHB2 {O4'-phospho-tyrosine at 781, O4'-phospho-tyrosine at 603}

Step 470: Phosphorylation
Equation: CDK2 => CDK2 {O4'-phospho-tyrosine at 15}
Takes place in: cytoplasm

Step 471: Phosphorylation
Equation: CBLB => CBLB {O4'-phospho-tyrosine at 665, O4'-phospho-tyrosine at 363, O4'-phospho-tyrosine at 889}
Takes place in: cytoplasm

Step 472: Phosphorylation
Equation: TAGLN2 => TAGLN2 {O4'-phospho-tyrosine at 192}
Takes place in: cytoplasm

Step 473: Phosphorylation
Equation: ACTN4 => ACTN4 {O4'-phospho-tyrosine at 4}
Takes place in: cytoplasm

Step 474: Phosphorylation
Equation: GRB7 => GRB7 {O4'-phospho-tyrosine at 107}
Takes place in: cytoplasm

Step 475: Phosphorylation
Equation: RAF1 => RAF1 {O-phospho-threonine at 269}
Takes place in: cytoplasm
Enzyme or catalyst: KSR1
References, PMID: 19766101

Step 476: Phosphorylation
Equation: ERRFI1 => ERRFI1 {O4'-phospho-tyrosine at 394, O4'-phospho-tyrosine at 395}

Step 477: Phosphorylation
Equation: STX4 => STX4 {O4'-phospho-tyrosine at 251}
Takes place in: cytoplasm

Step 478: Phosphorylation
Equation: PTK2B => PTK2B {O4'-phospho-tyrosine at 580, O4'-phospho-tyrosine at 579}
Takes place in: cytoplasm

Step 479: Phosphorylation
Equation: CALM1 => CALM1 {O4'-phospho-tyrosine at 100}

Step 480: Phosphorylation
Equation: CALD1 => CALD1 {O4'-phospho-tyrosine at 682}

Step 481: Phosphorylation
Equation: SIAH2 => SIAH2 {phosphorylated}
Takes place in: cytoplasm

Step 482: Phosphorylation
Equation: C11ORF52 => C11ORF52 {O4'-phospho-tyrosine at 78, O4'-phospho-tyrosine at 103}

Step 483: Phosphorylation
Equation: ITGA3 => ITGA3 {O4'-phospho-tyrosine at 1051}
Takes place in: cytoplasm

Step 484: Phosphorylation
Equation: BCL2 => BCL2 {O-phospho-serine at 70}
Takes place in: cytoplasm

Step 485: Phosphorylation
Equation: CRK => CRK {O4'-phospho-tyrosine at 136, O4'-phospho-tyrosine at 251, O4'-phospho-tyrosine at 221}
Takes place in: cytoplasm

Step 486: Phosphorylation
Equation: PRKAA2 => PRKAA2 {O-phospho-threonine at 172}
Takes place in: cytoplasm

Step 487: Phosphorylation
Equation: STAT5B => STAT5B {O4'-phospho-tyrosine at 743, O4'-phospho-tyrosine at 699, O4'-phospho-tyrosine at 725, O4'-phospho-tyrosine at 740}
Takes place in: cytoplasm
Enzyme or catalyst: EGFR
References, PMID: 11751923

Step 488: Phosphorylation
Equation: STAT3 => STAT3 {phosphorylated}
Takes place in: cytoplasm
Enzyme or catalyst: EGFR
References, PMID: 12070153

Step 489: Phosphorylation
Equation: ELK1 => ELK1 {phosphorylated}
Takes place in: cytoplasm
Enzyme or catalyst: MAPK8
References, PMID: 8586671

Step 490: Phosphorylation
Equation: EIF4EBP1 => EIF4EBP1 {O-phospho-serine at 65, O-phospho-threonine at 37, O-phospho-threonine at 70, O-phospho-threonine at 46}

Step 491: Phosphorylation
Equation: DDX3X => DDX3X {phosphorylated}

Step 492: Phosphorylation
Equation: SH2B1 => SH2B1 {O4'-phospho-tyrosine at 624}
Takes place in: cytoplasm

Step 493: Phosphorylation
Equation: TENC1 (TNS2) => TENC1 (TNS2) {O4'-phospho-tyrosine at 493}
Takes place in: cytoplasm

Step 494: Phosphorylation
Equation: JAK1 => JAK1 {phosphorylated}
Takes place in: cytoplasm
Enzyme or catalyst: EGFR
References, PMID: 8524316

Step 495: Phosphorylation
Equation: CTBP1 => CTBP1 {phosphorylated}
Takes place in: cytoplasm
Enzyme or catalyst: PAK1
References, PMID: 18354494

Step 496: Phosphorylation
Equation: TKT => TKT {O4'-phospho-tyrosine at 275}

Step 497: Phosphorylation
Equation: CDH3 => CDH3 {O4'-phospho-tyrosine at 713}
Takes place in: cytoplasm

Step 498: Ubiquitination
Equation: EPS15 => EPS15 {ubiquitinated lysine}
Takes place in: Endosome

Step 499: Phosphorylation
Equation: HNRNPR => HNRNPR {phosphorylated}

Step 500: Phosphorylation
Equation: CALM3 => CALM3 {O4'-phospho-tyrosine at 100}

Step 501: Phosphorylation
Equation: ACTN1 => ACTN1 {O4'-phospho-tyrosine at 4}
Takes place in: cytoplasm

Step 502: Phosphorylation
Equation: STAM => STAM {O4'-phospho-tyrosine at 384, O4'-phospho-tyrosine at 198, O4'-phospho-tyrosine at 381}
Takes place in: cytoplasm

Step 503: Phosphorylation
Equation: FRS2 => FRS2 {phosphorylated}
Takes place in: cytoplasm
Enzyme or catalyst: MAPK1
References, PMID: 12974390

Step 504: Phosphorylation
Equation: CRIM1 => CRIM1 {O4'-phospho-tyrosine at 1019}
Takes place in: cytoplasm

Step 505: Phosphorylation
Equation: MYO6 => MYO6 {O4'-phospho-tyrosine at 1137}
Takes place in: cytoplasm

Step 506: Phosphorylation
Equation: PRPF4B (PRP4K) => PRPF4B (PRP4K) {O4'-phospho-tyrosine at 849}
Takes place in: cytoplasm

Step 507: Phosphorylation
Equation: MAP2K1 => MAP2K1 {O-phospho-serine at 218, O-phospho-serine at 222}
Takes place in: cytoplasm
Enzyme or catalyst: ARAF
References, PMID: 8621729

Step 508: Phosphorylation
Equation: ENO1 => ENO1 {O4'-phospho-tyrosine at 44}
Takes place in: cytoplasm

Step 509: Phosphorylation
Equation: SIAH1 => SIAH1 {phosphorylated}
Takes place in: cytoplasm

Step 510: Phosphorylation
Equation: KIRREL (KIRREL1) => KIRREL (KIRREL1) {O4'-phospho-tyrosine at 724, O4'-phospho-tyrosine at 721}

Step 511: Phosphorylation
Equation: RPS27L => RPS27L {O4'-phospho-tyrosine at 31}

Step 512: Phosphorylation
Equation: ELK1 => ELK1 {phosphorylated}
Takes place in: cytoplasm
Enzyme or catalyst: MAPK3
References, PMID: 8586671

Step 513: Phosphorylation
Equation: STIP1 => STIP1 {O4'-phospho-tyrosine at 354}

Step 514: Ubiquitination
Equation: TNK2 => TNK2 {ubiquitinated lysine}
Takes place in: cytoplasm
Enzyme or catalyst: NEDD4
References, PMID: 20086093

Step 515: Phosphorylation
Equation: TOM1L1 => TOM1L1 {phosphorylated}
Takes place in: cytoplasm

Step 516: Phosphorylation
Equation: DOCK4 => DOCK4 {O4'-phospho-tyrosine at 1831}
Takes place in: cytoplasm

Step 517: Phosphorylation
Equation: EGFR => EGFR {O-phospho-serine at 1064, O-phospho-serine at 1071, O-phospho-serine at 1166, O-phospho-serine at 768, O-phospho-serine at 1120, O-phospho-serine at 1070, O-phospho-serine at 1081}
Takes place in: cytoplasm
Enzyme or catalyst: CAMK2A
References, PMID: 10347170

Step 518: Phosphorylation
Equation: MAPK3 => MAPK3 {phosphorylated}
Takes place in: cytoplasm
Enzyme or catalyst: MAP2K1
References, PMID: 8226933, 12644307

Step 519: Ubiquitination
Equation: EPN1 => EPN1 {ubiquitinated lysine}
Takes place in: Endosome

Step 520: Phosphorylation
Equation: BAD => BAD {O-phospho-serine at 75}
Takes place in: cytoplasm

Step 521: Phosphorylation
Equation: GSK3A => GSK3A {O-phospho-serine at 21, O4'-phospho-tyrosine at 279}
Takes place in: cytoplasm

Step 522: Phosphorylation
Equation: GJA1 => GJA1 {O-phospho-serine at 255}
Takes place in: cytoplasm
Enzyme or catalyst: MAPK7
References, PMID: 12637502

Step 523: Phosphorylation
Equation: CRK => CRK {O4'-phospho-tyrosine at 221}
Takes place in: cytoplasm
Enzyme or catalyst: EGFR
References, PMID: 9642287

Step 524: Phosphorylation
Equation: ANXA4 => ANXA4 {O4'-phospho-tyrosine at 167}

Step 525: Phosphorylation
Equation: SDC4 => SDC4 {O4'-phospho-tyrosine at 197}

Step 526: Phosphorylation
Equation: TNS4 => TNS4 {O4'-phospho-tyrosine at 150, O4'-phospho-tyrosine at 284}

Step 527: Phosphorylation
Equation: SP1 => SP1 {phosphorylated}

Step 528: Phosphorylation
Equation: ASAP3 => ASAP3 {O4'-phospho-tyrosine at 733}

Step 529: Ubiquitination
Equation: HGS => HGS {ubiquitinated lysine}
Takes place in: Endosome

Step 530: Phosphorylation
Equation: TNS1 => TNS1 {O4'-phospho-tyrosine at 1326, O4'-phospho-tyrosine at 1323}

Step 531: Phosphorylation
Equation: MET => MET {O4'-phospho-tyrosine at 1252}
Takes place in: cytoplasm

Step 532: Phosphorylation
Equation: MAPK1 => MAPK1 {phosphorylated}
Takes place in: cytoplasm
Enzyme or catalyst: MAP2K2
References, PMID: 8226933

Step 533: Phosphorylation
Equation: S100A10 => S100A10 {O4'-phospho-tyrosine at 25}
Takes place in: cytoplasm

Step 534: Phosphorylation
Equation: INPPL1 => INPPL1 {O-phospho-serine at 1003, O4'-phospho-tyrosine at 987, O4'-phospho-tyrosine at 986, O4'-phospho-tyrosine at 1135, O4'-phospho-tyrosine at 886}
Takes place in: cytoplasm

Step 535: Phosphorylation
Equation: VIM => VIM {O4'-phospho-tyrosine at 61}
Takes place in: cytoplasm

Step 536: Phosphorylation
Equation: ARHGAP32 => ARHGAP32 {O4'-phospho-tyrosine at 1557}

Step 537: Phosphorylation
Equation: PTK6 => PTK6 {O4'-phospho-tyrosine at 447}
Takes place in: cytoplasm

Step 538: Phosphorylation
Equation: ALB => ALB {O4'-phospho-tyrosine at 164}

Step 539: Phosphorylation
Equation: WASL => WASL {O4'-phospho-tyrosine at 256}
Takes place in: cytoplasm

Step 540: Phosphorylation
Equation: EGFR => EGFR {O-phospho-threonine at 693, O4'-phospho-tyrosine at 1092, O4'-phospho-tyrosine at 1069, O4'-phospho-tyrosine at 998, O-phospho-serine at 1096, O4'-phospho-tyrosine at 869, O-phospho-threonine at 1041, O4'-phospho-tyrosine at 1197, O-phospho-serine at 1166, O4'-phospho-tyrosine at 1172, O-phospho-threonine at 1085, O-phospho-serine at 1026, O-phospho-serine at 991, O-phospho-serine at 1104, O4'-phospho-tyrosine at 1110, O4'-phospho-tyrosine at 1138, O-phospho-serine at 1039, O4'-phospho-tyrosine at 1016}
Takes place in: cytoplasm

Step 541: Phosphorylation
Equation: CDK5 => CDK5 {O4'-phospho-tyrosine at 15}
Takes place in: cytoplasm

Step 542: Phosphorylation
Equation: TFG => TFG {O4'-phospho-tyrosine at 392}

Step 543: Phosphorylation
Equation: TOLLIP => TOLLIP {O4'-phospho-tyrosine at 83}

Step 544: Phosphorylation
Equation: PRAGMIN (PRAG1) => PRAGMIN (PRAG1) {O4'-phospho-tyrosine at 411}

Step 545: Phosphorylation
Equation: ANXA2 => ANXA2 {O4'-phospho-tyrosine at 48, O4'-phospho-tyrosine at 335, O4'-phospho-tyrosine at 206, O4'-phospho-tyrosine at 256, O4'-phospho-tyrosine at 334, O4'-phospho-tyrosine at 42}
Takes place in: cytoplasm

Step 546: Phosphorylation
Equation: SPRY1 => SPRY1 {O4'-phospho-tyrosine at 53}

Step 547: Phosphorylation
Equation: TRIM29 => TRIM29 {O4'-phospho-tyrosine at 474}

Step 548: Phosphorylation
Equation: EPN1 => EPN1 {O4'-phospho-tyrosine at 128}
Takes place in: cytoplasm

Step 549: Phosphorylation
Equation: JUP => JUP {O4'-phospho-tyrosine at 660}
Takes place in: cytoplasm

Step 550: Phosphorylation
Equation: ESYT1 => ESYT1 {O4'-phospho-tyrosine at 822}

Step 551: Phosphorylation
Equation: HGS => HGS {O4'-phospho-tyrosine at 286, O4'-phospho-tyrosine at 308, O4'-phospho-tyrosine at 289, O4'-phospho-tyrosine at 334}
Takes place in: cytoplasm

Step 552: Phosphorylation
Equation: SGK269 (PEAK1) => SGK269 (PEAK1) {O4'-phospho-tyrosine at 531, O4'-phospho-tyrosine at 1107, O4'-phospho-tyrosine at 880, O4'-phospho-tyrosine at 635}

Step 553: Phosphorylation
Equation: C9ORF169 (CYSRT1) => C9ORF169 (CYSRT1) {O4'-phospho-tyrosine at 12}

Step 554: Phosphorylation
Equation: DOK1 => DOK1 {phosphorylated}
Takes place in: cytoplasm

Step 555: Phosphorylation
Equation: DSG2 => DSG2 {O4'-phospho-tyrosine at 979, O4'-phospho-tyrosine at 1013}
Takes place in: cytoplasm

Step 556: Phosphorylation
Equation: SH2D3C => SH2D3C {phosphorylated}
Takes place in: cytoplasm
Enzyme or catalyst: MAPK1
References, PMID: 10692442

Step 557: Phosphorylation
Equation: AP2B1 => AP2B1 {O4'-phospho-tyrosine at 276}
Takes place in: cytoplasm

Step 558: Phosphorylation
Equation: ANKS1A => ANKS1A {phosphorylated}
Takes place in: cytoplasm
Enzyme or catalyst: PTK6
References, PMID: 15314609

Step 559: Phosphorylation
Equation: AXL => AXL {O4'-phospho-tyrosine at 702}
Takes place in: cytoplasm

Step 560: Phosphorylation
Equation: PIK3R2 => PIK3R2 {O4'-phospho-tyrosine at 464}
Takes place in: cytoplasm

Step 561: Phosphorylation
Equation: KRT17 => KRT17 {O4'-phospho-tyrosine at 397}
Takes place in: plasma membrane

Step 562: Phosphorylation
Equation: MAP2K1 => MAP2K1 {O-phospho-serine at 218, O-phospho-serine at 222}
Takes place in: cytoplasm
Enzyme or catalyst: RAF1
References, PMID: 8621729, 8394352

Step 563: Phosphorylation
Equation: EEF1A1 => EEF1A1 {O4'-phospho-tyrosine at 141, O4'-phospho-tyrosine at 29}
Takes place in: cytoplasm

Step 564: Phosphorylation
Equation: SLC25A6 => SLC25A6 {phosphorylated}
Takes place in: cytoplasm

Step 565: Phosphorylation
Equation: ITCH => ITCH {O4'-phospho-tyrosine at 302}
Takes place in: cytoplasm

Step 566: Phosphorylation
Equation: DCBLD2 => DCBLD2 {O4'-phospho-tyrosine at 715, O4'-phospho-tyrosine at 732}

Step 567: Ubiquitination
Equation: CBL => CBL {ubiquitinated lysine}
Takes place in: cytoplasm

Step 568: Phosphorylation
Equation: PTTG1IP => PTTG1IP {O4'-phospho-tyrosine at 174}

Step 569: Phosphorylation
Equation: SHC1 => SHC1 {O4'-phospho-tyrosine at 350, O4'-phospho-tyrosine at 428, O4'-phospho-tyrosine at 349}
Takes place in: cytoplasm

Step 570: Phosphorylation
Equation: GAB1 => GAB1 {O4'-phospho-tyrosine at 373, O4'-phospho-tyrosine at 183, O4'-phospho-tyrosine at 259, O4'-phospho-tyrosine at 656, O4'-phospho-tyrosine at 689, O4'-phospho-tyrosine at 406}
Takes place in: cytoplasm

Step 571: Phosphorylation
Equation: LIMD1 => LIMD1 {O4'-phospho-tyrosine at 179}
Takes place in: cytoplasm

Step 572: Phosphorylation
Equation: EPS8 => EPS8 {phosphorylated}
Takes place in: cytoplasm
Enzyme or catalyst: EGFR
References, PMID: 8404850

Step 573: Phosphorylation
Equation: TRIP6 => TRIP6 {O4'-phospho-tyrosine at 123}

Step 574: Phosphorylation
Equation: CDK1 => CDK1 {O4'-phospho-tyrosine at 19, O-phospho-threonine at 14, O4'-phospho-tyrosine at 15}
Takes place in: cytoplasm

Step 575: Phosphorylation
Equation: APP => APP {O4'-phospho-tyrosine at 757}

Step 576: Phosphorylation
Equation: ACTB => ACTB {O4'-phospho-tyrosine at 53, O4'-phospho-tyrosine at 91, O4'-phospho-tyrosine at 198, O4'-phospho-tyrosine at 169}
Takes place in: cytoplasm

Step 577: Phosphorylation
Equation: STAT1 => STAT1 {phosphorylated}
Takes place in: cytoplasm
Enzyme or catalyst: EGFR
References, PMID: 12070153, 7657660

Step 578: Phosphorylation
Equation: WBP2 => WBP2 {phosphorylated}
Takes place in: cytoplasm

Step 579: Phosphorylation
Equation: GAB1 => GAB1 {O4'-phospho-tyrosine at 447, O4'-phospho-tyrosine at 657, O4'-phospho-tyrosine at 472, O4'-phospho-tyrosine at 373, O4'-phospho-tyrosine at 285, O4'-phospho-tyrosine at 689, O4'-phospho-tyrosine at 619, O4'-phospho-tyrosine at 406}
Takes place in: cytoplasm
Enzyme or catalyst: EGFR
References, PMID: 9890893

Step 580: Phosphorylation
Equation: AHNAK => AHNAK {O4'-phospho-tyrosine at 715, O4'-phospho-tyrosine at 836, O4'-phospho-tyrosine at 5089, O4'-phospho-tyrosine at 1469, O4'-phospho-tyrosine at 5836}

Step 581: Ubiquitination
Equation: SH3GL2 => SH3GL2 {ubiquitinated lysine}
Takes place in: cytoplasm
Enzyme or catalyst: ITCH
References, PMID: 14684745, 19341794

Step 582: Phosphorylation
Equation: LAPTM4A => LAPTM4A {O4'-phospho-tyrosine at 230}

Step 583: Phosphorylation
Equation: PRKX => PRKX {phosphorylated}

Step 584: Phosphorylation
Equation: STAM2 => STAM2 {O4'-phospho-tyrosine at 371, O4'-phospho-tyrosine at 374, O4'-phospho-tyrosine at 192}
Takes place in: cytoplasm

Step 585: Phosphorylation
Equation: PLD1 => PLD1 {O-phospho-threonine at 147}
Takes place in: cytoplasm
Enzyme or catalyst: PRKCA
References, PMID: 12429840

Step 586: Protein cleavage
Equation: PTPRF => PTPRF
Takes place in: cytoplasm
Enzyme or catalyst: ADAM17
References, PMID: 16478662

Step 587: Phosphorylation
Equation: BRAF => BRAF {O-phospho-serine at 446}
Takes place in: cytoplasm

Step 588: Phosphorylation
Equation: SH2D2A => SH2D2A {phosphorylated}
Takes place in: cytoplasm

Step 589: Phosphorylation
Equation: JUND => JUND {O-phospho-serine at 100}
Takes place in: Nucleus
Enzyme or catalyst: MAPK8
References, PMID: 14676207

Step 590: Phosphorylation
Equation: FLOT2 => FLOT2 {O4'-phospho-tyrosine at 241}
Takes place in: cytoplasm

Step 591: Phosphorylation
Equation: MTOR => MTOR {O-phospho-serine at 2481}
Takes place in: cytoplasm

Step 592: Phosphorylation
Equation: PLCG1 => PLCG1 {O4'-phospho-tyrosine at 783, O4'-phospho-tyrosine at 775, O4'-phospho-tyrosine at 781}
Takes place in: cytoplasm

Step 593: Phosphorylation
Equation: PRKCD => PRKCD {O4'-phospho-tyrosine at 313, O4'-phospho-tyrosine at 374}
Takes place in: cytoplasm

Step 594: Phosphorylation
Equation: VCL => VCL {O4'-phospho-tyrosine at 822}

Step 595: Phosphorylation
Equation: HNRNPA1 => HNRNPA1 {O4'-phospho-tyrosine at 341}
Takes place in: cytoplasm

Step 596: Phosphorylation
Equation: HIST3H3 (H3-4) => HIST3H3 (H3-4) {O-phospho-serine at 11}
Takes place in: Nucleus
Enzyme or catalyst: RPS6KA3
References, PMID: 10436156

Step 597: Phosphorylation
Equation: SMAD3 => SMAD3 {O-phospho-serine at 208, O-phospho-threonine at 179, O-phospho-serine at 204, O-phospho-serine at 213}
Takes place in: cytoplasm
Enzyme or catalyst: MAPK1
References, PMID: 10197981

Step 598: Phosphorylation
Equation: ERBB3 => ERBB3 {phosphorylated}
Takes place in: cytoplasm
Enzyme or catalyst: EGFR
References, PMID: 9693119

Step 599: Phosphorylation
Equation: MAP3K2 => MAP3K2 {phosphorylated}
Takes place in: cytoplasm

Step 600: Phosphorylation
Equation: ARHGAP5 => ARHGAP5 {O4'-phospho-tyrosine at 1109}
Takes place in: cytoplasm

Step 601: Phosphorylation
Equation: PTPRR => PTPRR {O-phospho-threonine at 360}
Takes place in: cytoplasm
Enzyme or catalyst: MAPK3
References, PMID: 9857190

Step 602: Phosphorylation
Equation: VAV2 => VAV2 {O4'-phospho-tyrosine at 172, O4'-phospho-tyrosine at 159, O4'-phospho-tyrosine at 142}
Takes place in: cytoplasm
Enzyme or catalyst: EGFR
References, PMID: 12454019, 10618391

Step 603: Phosphorylation
Equation: DAB2 (DAZ1) => DAB2 (DAZ1) {phosphorylated}
Takes place in: cytoplasm

Step 604: Phosphorylation
Equation: ITGB1 => ITGB1 {O4'-phospho-tyrosine at 783}
Takes place in: cytoplasm

Step 605: Phosphorylation
Equation: FYN => FYN {O4'-phospho-tyrosine at 213, O4'-phospho-tyrosine at 420, O4'-phospho-tyrosine at 440}
Takes place in: cytoplasm

Step 606: Phosphorylation
Equation: NEDD9 => NEDD9 {O4'-phospho-tyrosine at 241, O4'-phospho-tyrosine at 261, O4'-phospho-tyrosine at 345, O4'-phospho-tyrosine at 92, O4'-phospho-tyrosine at 214, O4'-phospho-tyrosine at 317, O4'-phospho-tyrosine at 166}
Takes place in: cytoplasm

Step 607: Phosphorylation
Equation: ADRBK1 (GRK2) => ADRBK1 (GRK2) {phosphorylated}
Takes place in: plasma membrane

Step 608: Phosphorylation
Equation: EPHA1 => EPHA1 {O4'-phospho-tyrosine at 781}

Step 609: Phosphorylation
Equation: PDLIM1 => PDLIM1 {O4'-phospho-tyrosine at 321}
Takes place in: cytoplasm

Step 610: Phosphorylation
Equation: PFN1 => PFN1 {O4'-phospho-tyrosine at 129}
Takes place in: cytoplasm

Step 611: Phosphorylation
Equation: GIT1 => GIT1 {O4'-phospho-tyrosine at 554}
Takes place in: cytoplasm

Step 612: Phosphorylation
Equation: PPP1R12A => PPP1R12A {O-phospho-serine at 472}
Takes place in: cytoplasm

Step 613: Phosphorylation
Equation: PLCG1 => PLCG1 {phosphorylated}
Takes place in: cytoplasm
Enzyme or catalyst: EGFR
References, PMID: 14500405, 1730638, 7926042

Step 614: Phosphorylation
Equation: ELMO2 => ELMO2 {O4'-phospho-tyrosine at 717}

Step 615: Phosphorylation
Equation: PVRL1 (NECTIN1) => PVRL1 (NECTIN1) {O4'-phospho-tyrosine at 468}

Step 616: Phosphorylation
Equation: EPS8 => EPS8 {O4'-phospho-tyrosine at 485}

Step 617: Phosphorylation
Equation: PLEC => PLEC {O4'-phospho-tyrosine at 4611, O4'-phospho-tyrosine at 4615}
Takes place in: cytoplasm

Step 618: Phosphorylation
Equation: EPHA4 => EPHA4 {O4'-phospho-tyrosine at 779}

Step 619: Phosphorylation
Equation: PHPT1 => PHPT1 {O4'-phospho-tyrosine at 125}
Takes place in: cytoplasm

Step 620: Phosphorylation
Equation: PEBP1 => PEBP1 {O-phospho-serine at 153}
Takes place in: cytoplasm
Enzyme or catalyst: PRKCZ
References, PMID: 12551925

Step 621: Phosphorylation
Equation: CFL1 => CFL1 {O4'-phospho-tyrosine at 89, O4'-phospho-tyrosine at 140}
Takes place in: cytoplasm

Step 622: Phosphorylation
Equation: CEACAM1 => CEACAM1 {O4'-phospho-tyrosine at 488}
Takes place in: cytoplasm
Enzyme or catalyst: EGFR
References, PMID: 15467833

Step 623: Phosphorylation
Equation: SFPQ => SFPQ {phosphorylated}
Takes place in: Nucleus

Step 624: Phosphorylation
Equation: PARD3 => PARD3 {O4'-phospho-tyrosine at 719, O4'-phospho-tyrosine at 1127, O4'-phospho-tyrosine at 1080, O4'-phospho-tyrosine at 489}
Takes place in: cytoplasm

Step 625: Phosphorylation
Equation: ARHGEF4 => ARHGEF4 {O4'-phospho-tyrosine at 175, O4'-phospho-tyrosine at 165}
Takes place in: cytoplasm

Step 626: Protein cleavage
Equation: SH3GL2 => SH3GL2
Takes place in: cytoplasm

Step 627: Phosphorylation
Equation: GRLF1 (ARHGAP35) => GRLF1 (ARHGAP35) {O4'-phospho-tyrosine at 1105, O4'-phospho-tyrosine at 1087}
Takes place in: cytoplasm

Step 628: Phosphorylation
Equation: PIK3R1 => PIK3R1 {O4'-phospho-tyrosine at 580, O4'-phospho-tyrosine at 607, O4'-phospho-tyrosine at 508, O4'-phospho-tyrosine at 452, O4'-phospho-tyrosine at 467}
Takes place in: cytoplasm

Step 629: Phosphorylation
Equation: CREB1 => CREB1 {O-phospho-serine at 119}
Takes place in: cytoplasm

Step 630: Phosphorylation
Equation: PTPRF => PTPRF {phosphorylated}
Takes place in: cytoplasm

Step 631: Phosphorylation
Equation: PTRF (CAVIN1) => PTRF (CAVIN1) {O4'-phospho-tyrosine at 308, O4'-phospho-tyrosine at 156}
Takes place in: cytoplasm

Step 632: Phosphorylation
Equation: RPS6KA3 => RPS6KA3 {O4'-phospho-tyrosine at 529}
Takes place in: Nucleus

Step 633: Phosphorylation
Equation: MAP2K1 => MAP2K1 {O-phospho-serine at 298}
Takes place in: cytoplasm
Enzyme or catalyst: PAK1
References, PMID: 9351825

Step 634: Phosphorylation
Equation: MAP2K1 => MAP2K1 {phosphorylated}
Takes place in: cytoplasm
Enzyme or catalyst: MAP2K1
References, PMID: 8226933

Step 635: Phosphorylation
Equation: MCF2 => MCF2 {phosphorylated}
Enzyme or catalyst: TNK2
References, PMID: 11394904

Step 636: Phosphorylation
Equation: CLTA => CLTA {phosphorylated}
Takes place in: cytoplasm

Step 637: Phosphorylation
Equation: VASP => VASP {O4'-phospho-tyrosine at 39}

Step 638: Phosphorylation
Equation: RPS6KB1 => RPS6KB1 {O-phospho-threonine at 412}
Takes place in: cytoplasm

Step 639: Phosphorylation
Equation: RPL30 => RPL30 {O4'-phospho-tyrosine at 74}

Step 640: Phosphorylation
Equation: STAT3 => STAT3 {O4'-phospho-tyrosine at 539, O4'-phospho-tyrosine at 705, O-phospho-serine at 727}

Step 641: Phosphorylation
Equation: EPHB3 => EPHB3 {O4'-phospho-tyrosine at 614, O4'-phospho-tyrosine at 608}

Step 642: Phosphorylation
Equation: GSK3B => GSK3B {O-phospho-serine at 9, O4'-phospho-tyrosine at 216}

Step 643: Phosphorylation
Equation: MYL12B => MYL12B {O-phospho-serine at 20}
Takes place in: cytoplasm

Step 644: Phosphorylation
Equation: ADAM9 => ADAM9 {O4'-phospho-tyrosine at 815}

Step 645: Phosphorylation
Equation: PLSCR1 => PLSCR1 {O4'-phospho-tyrosine at 74, O4'-phospho-tyrosine at 69}
Takes place in: cytoplasm
Enzyme or catalyst: SRC
References, PMID: 12871937

Step 646: Phosphorylation
Equation: MAPK7 => MAPK7 {phosphorylated}
Takes place in: cytoplasm

Step 647: Phosphorylation
Equation: PGAM1 => PGAM1 {O4'-phospho-tyrosine at 92}

Step 648: Phosphorylation
Equation: FLNB => FLNB {O4'-phospho-tyrosine at 2533}

Step 649: Phosphorylation
Equation: HUWE1 => HUWE1 {phosphorylated}
Takes place in: cytoplasm

Step 650: Phosphorylation
Equation: MAPK3 => MAPK3 {phosphorylated}
Takes place in: cytoplasm
Enzyme or catalyst: MAP2K2
References, PMID: 8226933, 11251083

Step 651: Phosphorylation
Equation: MAPK9 => MAPK9 {O4'-phospho-tyrosine at 185}
Takes place in: cytoplasm

Step 652: Phosphorylation
Equation: DLG3 => DLG3 {O4'-phospho-tyrosine at 673}
Takes place in: cytoplasm

Step 653: Phosphorylation
Equation: TOM1 => TOM1 {O4'-phospho-tyrosine at 386}

Step 654: Phosphorylation
Equation: SDC1 => SDC1 {O4'-phospho-tyrosine at 309}

Step 655: Phosphorylation
Equation: RBM3 => RBM3 {O4'-phospho-tyrosine at 129}

Step 656: Phosphorylation
Equation: PKP3 => PKP3 {O4'-phospho-tyrosine at 176, O4'-phospho-tyrosine at 84, O4'-phospho-tyrosine at 195}

Step 657: Phosphorylation
Equation: EGFR => EGFR {O4'-phospho-tyrosine at 1125, O4'-phospho-tyrosine at 869}
Takes place in: cytoplasm
Enzyme or catalyst: SRC
References, PMID: 10075741

Step 658: Phosphorylation
Equation: VAV2 => VAV2 {O4'-phospho-tyrosine at 172}
Takes place in: cytoplasm

Step 659: Phosphorylation
Equation: DYNLL1 => DYNLL1 {O4'-phospho-tyrosine at 65}

Step 660: Phosphorylation
Equation: PHLDB2 => PHLDB2 {O4'-phospho-tyrosine at 324, O4'-phospho-tyrosine at 894, O4'-phospho-tyrosine at 567}
Takes place in: cytoplasm

Step 661: Phosphorylation
Equation: PEBP1 => PEBP1 {O-phospho-serine at 153}
Takes place in: cytoplasm
Enzyme or catalyst: PRKCG
References, PMID: 12551925

Step 662: Phosphorylation
Equation: FOXO1 => FOXO1 {O-phospho-threonine at 24, O-phospho-serine at 256, O-phospho-serine at 319}
Takes place in: Nucleus
Enzyme or catalyst: AKT1
References, PMID: 11030146

Step 663: Phosphorylation
Equation: CREB1 => CREB1 {O-phospho-serine at 133}
Takes place in: Nucleus
Enzyme or catalyst: RPS6KA5
References, PMID: 9687510

Step 664: Phosphorylation
Equation: HNRPDL (HNRNPDL) => HNRPDL (HNRNPDL) {phosphorylated}

Step 665: Phosphorylation
Equation: APLP2 => APLP2 {O4'-phospho-tyrosine at 750}

Step 666: Phosphorylation
Equation: ATF1 => ATF1 {O-phospho-serine at 63}
Takes place in: Nucleus
Enzyme or catalyst: RPS6KA5
References, PMID: 12414794

Step 667: Phosphorylation
Equation: VAV3 => VAV3 {phosphorylated}
Takes place in: cytoplasm

Step 668: Phosphorylation
Equation: HIPK2 => HIPK2 {O4'-phospho-tyrosine at 361}
Takes place in: cytoplasm

Step 669: Phosphorylation
Equation: SRC => SRC {O4'-phospho-tyrosine at 530, O4'-phospho-tyrosine at 419}
Takes place in: cytoplasm

Step 670: Phosphorylation
Equation: UBASH3B => UBASH3B {O4'-phospho-tyrosine at 19}

Step 671: Phosphorylation
Equation: SPRY3 => SPRY3 {O4'-phospho-tyrosine at 27}
Takes place in: cytoplasm

Step 672: Phosphorylation
Equation: PLD2 => PLD2 {O4'-phospho-tyrosine at 11}
Takes place in: cytoplasm
Enzyme or catalyst: EGFR
References, PMID: 9837959, 11459228

Step 673: Phosphorylation
Equation: SLC38A2 => SLC38A2 {O4'-phospho-tyrosine at 20, O4'-phospho-tyrosine at 41}

Step 674: Phosphorylation
Equation: CCDC50 => CCDC50 {O4'-phospho-tyrosine at 145, O4'-phospho-tyrosine at 144}
Takes place in: cytoplasm

Step 675: Phosphorylation
Equation: PTPN11 => PTPN11 {O4'-phospho-tyrosine at 580, O4'-phospho-tyrosine at 63, O4'-phospho-tyrosine at 62}
Takes place in: cytoplasm

Step 676: Phosphorylation
Equation: ZFYVE16 => ZFYVE16 {O4'-phospho-tyrosine at 219}

Step 677: Phosphorylation
Equation: MVP => MVP {phosphorylated}

Step 678: Phosphorylation
Equation: LPP => LPP {O4'-phospho-tyrosine at 300}

Step 679: Phosphorylation
Equation: CBL => CBL {O4'-phospho-tyrosine at 552, O4'-phospho-tyrosine at 674, O4'-phospho-tyrosine at 141, O4'-phospho-tyrosine at 774}
Takes place in: cytoplasm

Step 680: Phosphorylation
Equation: ABL1 => ABL1 {O4'-phospho-tyrosine at 245, O4'-phospho-tyrosine at 393}
Takes place in: cytoplasm

Step 681: Phosphorylation
Equation: MAPK8 => MAPK8 {O4'-phospho-tyrosine at 185}
Takes place in: cytoplasm

Step 682: Phosphorylation
Equation: CASKIN2 => CASKIN2 {O4'-phospho-tyrosine at 336}
Takes place in: cytoplasm

Step 683: Phosphorylation
Equation: PTPRE => PTPRE {O4'-phospho-tyrosine at 696}
Takes place in: cytoplasm

Step 684: Phosphorylation
Equation: MINK1 => MINK1 {O4'-phospho-tyrosine at 906}
Takes place in: cytoplasm

Step 685: Phosphorylation
Equation: STAT5A => STAT5A {O4'-phospho-tyrosine at 694}
Takes place in: cytoplasm

Step 686: Phosphorylation
Equation: KRT6A => KRT6A {O4'-phospho-tyrosine at 83, O4'-phospho-tyrosine at 551, O4'-phospho-tyrosine at 62}
Takes place in: plasma membrane

Step 687: Phosphorylation
Equation: ABI1 => ABI1 {O4'-phospho-tyrosine at 213}

Step 688: Phosphorylation
Equation: SNX33 => SNX33 {O4'-phospho-tyrosine at 70}

Step 689: Phosphorylation
Equation: RPLP0 => RPLP0 {O4'-phospho-tyrosine at 24}

Step 690: Phosphorylation
Equation: STAT3 => STAT3 {O-phospho-serine at 727}
Takes place in: cytoplasm
Enzyme or catalyst: MAPK1
References, PMID: 9343414

Step 691: Phosphorylation
Equation: PKP2 => PKP2 {O4'-phospho-tyrosine at 168, O4'-phospho-tyrosine at 161, O4'-phospho-tyrosine at 217, O4'-phospho-tyrosine at 12, O4'-phospho-tyrosine at 166, O4'-phospho-tyrosine at 86}
Takes place in: cytoplasm

Step 692: Phosphorylation
Equation: PKP4 => PKP4 {O4'-phospho-tyrosine at 1168, O4'-phospho-tyrosine at 470, O4'-phospho-tyrosine at 420, O4'-phospho-tyrosine at 478, O4'-phospho-tyrosine at 415}
Takes place in: cytoplasm

Step 693: Phosphorylation
Equation: ITGB4 => ITGB4 {O4'-phospho-tyrosine at 1207, O-phospho-serine at 1494, O4'-phospho-tyrosine at 1510, O4'-phospho-tyrosine at 1469, O-phospho-serine at 1025, O4'-phospho-tyrosine at 1189}
Takes place in: cytoplasm

Step 694: Phosphorylation
Equation: MAPK14 => MAPK14 {O4'-phospho-tyrosine at 182}
Takes place in: cytoplasm

Step 695: Phosphorylation
Equation: PTPN6 => PTPN6 {O4'-phospho-tyrosine at 536}
Takes place in: cytoplasm
Enzyme or catalyst: EGFR
References, PMID: 7518460

Step 696: Phosphorylation
Equation: SCAMP3 => SCAMP3 {O4'-phospho-tyrosine at 83}

Step 697: Phosphorylation
Equation: TYK2 => TYK2 {O4'-phospho-tyrosine at 292, O4'-phospho-tyrosine at 1054}
Takes place in: cytoplasm

Step 698: Phosphorylation
Equation: JUN => JUN {phosphorylated}
Takes place in: Nucleus
Enzyme or catalyst: MAPK8
References, PMID: 8586671

Step 699: Ubiquitination
Equation: ITCH => ITCH {ubiquitinated lysine}
Takes place in: cytoplasm
Enzyme or catalyst: ITCH
References, PMID: 19341794

Step 700: Phosphorylation
Equation: PLEKHN1 => PLEKHN1 {O4'-phospho-tyrosine at 518}
Takes place in: cytoplasm

Step 701: Phosphorylation
Equation: RPS10 => RPS10 {O4'-phospho-tyrosine at 12}

Step 702: Phosphorylation
Equation: SHC1 => SHC1 {phosphorylated}
Takes place in: cytoplasm
Enzyme or catalyst: EGFR
References, PMID: 1623525

Step 703: Phosphorylation
Equation: PAK1 => PAK1 {O4'-phospho-tyrosine at 474}
Takes place in: cytoplasm

Step 704: Phosphorylation
Equation: PYGB => PYGB {O4'-phospho-tyrosine at 197}

Step 705: Phosphorylation
Equation: EIF4G1 => EIF4G1 {O-phospho-serine at 1147}
Takes place in: cytoplasm

Step 706: Phosphorylation
Equation: SH2D3C => SH2D3C {O4'-phospho-tyrosine at 635}
Takes place in: cytoplasm
Enzyme or catalyst: SRC
References, PMID: 15272013

Step 707: Phosphorylation
Equation: EPN3 => EPN3 {O4'-phospho-tyrosine at 176, O4'-phospho-tyrosine at 186, O4'-phospho-tyrosine at 17}

Step 708: Phosphorylation
Equation: S100A14 => S100A14 {O4'-phospho-tyrosine at 32}
Takes place in: cytoplasm

Step 709: Phosphorylation
Equation: STAT1 => STAT1 {O4'-phospho-tyrosine at 701}
Takes place in: cytoplasm

Step 710: Phosphorylation
Equation: DSP => DSP {O4'-phospho-tyrosine at 56}

Step 711: Phosphorylation
Equation: GIT1 => GIT1 {phosphorylated}
Takes place in: cytoplasm
Enzyme or catalyst: SRC
References, PMID: 14523024

Step 712: Phosphorylation
Equation: SOS1 => SOS1 {phosphorylated}
Takes place in: cytoplasm

Step 713: Phosphorylation
Equation: SDCBP => SDCBP {phosphorylated}
Takes place in: cytoplasm

Step 714: Phosphorylation
Equation: NCK1 => NCK1 {O4'-phospho-tyrosine at 105}
Takes place in: cytoplasm

Step 715: Phosphorylation
Equation: PTPRR => PTPRR {O-phospho-threonine at 361}
Takes place in: cytoplasm
Enzyme or catalyst: MAPK1
References, PMID: 9857190

Step 716: Phosphorylation
Equation: CYLD => CYLD {phosphorylated}

Step 717: Phosphorylation
Equation: PTPN5 => PTPN5 {phosphorylated}
Takes place in: cytoplasm
Enzyme or catalyst: MAPK1
References, PMID: 9857190

Step 718: Phosphorylation
Equation: ALDOA => ALDOA {O4'-phospho-tyrosine at 364}

Step 719: Phosphorylation
Equation: EPHB4 => EPHB4 {O4'-phospho-tyrosine at 987, O4'-phospho-tyrosine at 774}

Step 720: Phosphorylation
Equation: MAPK1 => MAPK1 {phosphorylated}
Takes place in: cytoplasm
Enzyme or catalyst: MAP2K1
References, PMID: 8226933, 12644307, 11251083

Step 721: Phosphorylation
Equation: DYRK3 => DYRK3 {O4'-phospho-tyrosine at 369}

Step 722: Phosphorylation
Equation: MAPK3 => MAPK3 {O-phospho-threonine at 202, O4'-phospho-tyrosine at 204}
Takes place in: cytoplasm

Step 723: Phosphorylation
Equation: AFAP1L2 => AFAP1L2 {O4'-phospho-tyrosine at 413}

Step 724: Phosphorylation
Equation: PLCG1 => PLCG1 {O4'-phospho-tyrosine at 783}
Takes place in: cytoplasm
Enzyme or catalyst: SRC
References, PMID: 14523024

Step 725: Phosphorylation
Equation: EPN2 => EPN2 {O4'-phospho-tyrosine at 196}

Step 726: Phosphorylation
Equation: ARAP1 => ARAP1 {O4'-phospho-tyrosine at 737}
Takes place in: cytoplasm

Step 727: Phosphorylation
Equation: MPZL1 => MPZL1 {O4'-phospho-tyrosine at 263}
Takes place in: cytoplasm

Step 728: Phosphorylation
Equation: JAK2 => JAK2 {phosphorylated}
Takes place in: cytoplasm
Enzyme or catalyst: EGFR
References, PMID: 10585878

Step 729: Phosphorylation
Equation: EFNB2 => EFNB2 {O4'-phospho-tyrosine at 311, O4'-phospho-tyrosine at 316, O4'-phospho-tyrosine at 330, O4'-phospho-tyrosine at 304}

Step 730: Phosphorylation
Equation: STAT3 => STAT3 {O-phospho-serine at 727}
Takes place in: cytoplasm
Enzyme or catalyst: MAPK3
References, PMID: 9343414

Step 731: Phosphorylation
Equation: LYN => LYN {O4'-phospho-tyrosine at 508, O4'-phospho-tyrosine at 193, O4'-phospho-tyrosine at 397}
Takes place in: cytoplasm

Step 732: Phosphorylation
Equation: PLEKHA5 => PLEKHA5 {O4'-phospho-tyrosine at 353, O4'-phospho-tyrosine at 134, O4'-phospho-tyrosine at 128}
Takes place in: cytoplasm

Step 733: Phosphorylation
Equation: LDLR => LDLR {O4'-phospho-tyrosine at 847, O4'-phospho-tyrosine at 845}

Step 734: Phosphorylation
Equation: ELK4 => ELK4 {phosphorylated}
Takes place in: cytoplasm
Enzyme or catalyst: MAPK7
References, PMID: 10473620

Step 735: Phosphorylation
Equation: CDV3 => CDV3 {O4'-phospho-tyrosine at 244}
Takes place in: cytoplasm

Step 736: Phosphorylation
Equation: KRT7 => KRT7 {O4'-phospho-tyrosine at 40, O4'-phospho-tyrosine at 55}
Takes place in: cytoplasm

Step 737: Phosphorylation
Equation: ITSN2 => ITSN2 {O4'-phospho-tyrosine at 553, O4'-phospho-tyrosine at 968}
Takes place in: cytoplasm

Step 738: Phosphorylation
Equation: BCAR1 => BCAR1 {O4'-phospho-tyrosine at 280, O4'-phospho-tyrosine at 313, O4'-phospho-tyrosine at 418, O4'-phospho-tyrosine at 173, O4'-phospho-tyrosine at 333, O4'-phospho-tyrosine at 295, O4'-phospho-tyrosine at 373, O4'-phospho-tyrosine at 352, O4'-phospho-tyrosine at 433}
Takes place in: cytoplasm

Step 739: Phosphorylation
Equation: CASP9 => CASP9 {O-phospho-threonine at 125}
Takes place in: cytoplasm
Enzyme or catalyst: MAPK1
References, PMID: 12792650

Step 740: Phosphorylation
Equation: AHCYL1 => AHCYL1 {O4'-phospho-tyrosine at 28}

Step 741: Phosphorylation
Equation: SPRY2 => SPRY2 {O4'-phospho-tyrosine at 55}
Takes place in: cytoplasm

Step 742: Phosphorylation
Equation: CALCOCO2 => CALCOCO2 {phosphorylated}

Step 743: Phosphorylation
Equation: TJP2 => TJP2 {O4'-phospho-tyrosine at 457, O4'-phospho-tyrosine at 1149}

Step 744: Phosphorylation
Equation: DYRK1A => DYRK1A {O4'-phospho-tyrosine at 321}

Step 745: Phosphorylation
Equation: PPP1R14B => PPP1R14B {O4'-phospho-tyrosine at 29}
Takes place in: cytoplasm

Step 746: Phosphorylation
Equation: SMAD2 => SMAD2 {O-phospho-serine at 465, O-phospho-serine at 467}
Takes place in: cytoplasm

Step 747: Phosphorylation
Equation: PEBP1 => PEBP1 {O-phospho-serine at 153}
Takes place in: cytoplasm
Enzyme or catalyst: PRKCB
References, PMID: 12551925

Step 748: Phosphorylation
Equation: ARHGEF5 => ARHGEF5 {O4'-phospho-tyrosine at 1140, O4'-phospho-tyrosine at 1097, O4'-phospho-tyrosine at 1100, O4'-phospho-tyrosine at 656, O4'-phospho-tyrosine at 1370, O4'-phospho-tyrosine at 641}
Takes place in: cytoplasm

Step 749: Phosphorylation
Equation: MAPK3 => MAPK3 {phosphorylated}
Takes place in: cytoplasm

Step 750: Phosphorylation
Equation: ERBB2IP (ERBIN) => ERBB2IP (ERBIN) {O4'-phospho-tyrosine at 1164, O4'-phospho-tyrosine at 1104}

Step 751: Phosphorylation
Equation: PTPN6 => PTPN6 {O4'-phospho-tyrosine at 536}
Takes place in: cytoplasm

Step 752: Phosphorylation
Equation: PEBP1 => PEBP1 {O-phospho-serine at 153}
Takes place in: cytoplasm
Enzyme or catalyst: PRKCA
References, PMID: 12551925

Step 753: Phosphorylation
Equation: ANXA1 => ANXA1 {O4'-phospho-tyrosine at 207, O4'-phospho-tyrosine at 39}

Step 754: Phosphorylation
Equation: USP31 => USP31 {O4'-phospho-tyrosine at 428}

Step 755: Phosphorylation
Equation: PTPN5 => PTPN5 {phosphorylated}
Takes place in: cytoplasm
Enzyme or catalyst: MAPK3
References, PMID: 9857190

Step 756: Phosphorylation
Equation: SLITRK6 => SLITRK6 {O4'-phospho-tyrosine at 833, O4'-phospho-tyrosine at 820}

Step 757: Phosphorylation
Equation: SMAD2 => SMAD2 {O-phospho-serine at 245, O-phospho-threonine at 220, O-phospho-serine at 250, O-phospho-serine at 255}
Takes place in: cytoplasm
Enzyme or catalyst: MAPK1
References, PMID: 10197981

Step 758: Phosphorylation
Equation: MT-CO2 (COX2) => MT-CO2 (COX2) {phosphorylated}
Takes place in: Mitochondria

Step 759: Phosphorylation
Equation: CTNNAL1 => CTNNAL1 {O4'-phospho-tyrosine at 534}
Takes place in: cytoplasm

Members (465): ABI1, ABL1, ABL2, ACP1, ACTA2, ACTB, ACTN1, ACTN4, ACTR2, ACTR3, ADAM17, ADAM9, AFAP1L2, AHCYL1, AHNAK, AKT1, ALB, ALDOA, ANKS1A, ANTXR1, ANXA1, ANXA2, ANXA4, AP2A1, AP2B1, AP2S1, APLP2, APP, APPL1, APPL2, ARAF, ARAP1, ARF4, ARHGAP32, ARHGAP35, ARHGAP5, ARHGEF4, ARHGEF5, ARHGEF7, ASAP1, ASAP3, ATF1, ATP1A1, ATP5F1C, ATXN2, AXL, BAD, BAIAP2, BAIAP2L1, BCAR1, BCAR3, BCL2, BRAF, C11orf52, CALCOCO2, CALD1, CALM1, CALM2, CALM3, CAMK2A, CASKIN2, CASP9, CAV1, CAV2, CAVIN1, CAVIN2, CBL, CBLB, CBLC, CC2D1A, CCDC50, CD59, CDC42, CDH1, CDH2, CDH3, CDK1, CDK2, CDK5, CDV3, CEACAM1, CEBPA, CEBPB, CFL1, CLTA, CLTC, COL17A1, COX2, CREB1, CRIM1, CRK, CRKL, CSK, CSTB, CTBP1, CTNNAL1, CTNND1, CTTN, CYLD, CYSRT1, DAPP1, DAZ1, DCBLD2, DDX3X, DDX6, DLG3, DNM1, DOCK1, DOCK4, DOK1, DOK2, DSG2, DSP, DUSP1, DYNLL1, DYRK1A, DYRK1B, DYRK3, DYRK4, EEF1A1, EEF1A2, EFNB2, EGF, EGFR, EIF4EBP1, EIF4G1, ELF3, ELK1, ELK4, ELMO2, ENO1, ENSA, EPHA1, EPHA2, EPHA4, EPHB1, EPHB2, EPHB3, EPHB4, EPN1, EPN2, EPN3, EPPK1, EPS15, EPS15L1, EPS8, ERBB2, ERBB3, ERBIN, ERRFI1, ESYT1, FLNB, FLOT1, FLOT2, FOS, FOXO1, FRK, FRS2, FYN, GAB1, GAB2, GAREM1, GIT1, GIT2, GJA1, GPRC5A, GRB14, GRB2, GRB7, GRK2, GSK3A, GSK3B, GSN, H3-4, HAT1, HDAC1, HGS, HIP1, HIPK2, HIPK3, HNRNPA1, HNRNPDL, HNRNPR, HRAS, HSPE1, HTT, HUWE1, IL17RD, INPPL1, INSR, IQGAP1, IRS2, ITCH, ITGA3, ITGB1, ITGB4, ITLN2, ITSN2, JAK1, JAK2, JUN, JUND, JUP, KHDRBS1, KIAA1217, KIRREL1, KIT, KLF11, KRT17, KRT18, KRT5, KRT6A, KRT7, KRT8, KSR1, LAPTM4A, LCK, LDHA, LDLR, LIMD1, LPP, LSR, LYN, MAGI1, MAP2K1, MAP2K2, MAP2K3, MAP2K5, MAP2K7, MAP3K1, MAP3K14, MAP3K2, MAP3K3, MAP3K4, MAP4K5, MAPK1, MAPK14, MAPK3, MAPK7, MAPK8, MAPK9, MARVELD2, MCF2, MET, MINK1, MPRIP, MPZL1, MTA2, MTOR, MVP, MYC, MYH9, MYL12B, MYO6, NCK1, NCK2, NDUFA13, NECTIN1, NEDD4, NEDD9, NFKB1, NOS3, OTUD6B, PAK1, PARD3, PDCD6IP, PDGFRB, PDLIM1, PDLIM4, PDPK1, PDZD11, PEAK1, PEBP1, PFN1, PGAM1, PHLDB2, PHLPP1, PHPT1, PIAS3, PIK3C2B, PIK3CA, PIK3CB, PIK3CD, PIK3CG, PIK3R1, PIK3R2, PIK3R3, PITPNA, PKM, PKN2, PKP2, PKP3, PKP4, PLCE1, PLCG1, PLCG2, PLD1, PLD2, PLEC, PLEKHA5, PLEKHA6, PLEKHN1, PLSCR1, PPP1R12A, PPP1R14B, PPP2R3A, PRAG1, PRKAA1, PRKAA2, PRKAR1A, PRKCA, PRKCB, PRKCD, PRKCG, PRKCI, PRKCZ, PRKD1, PRKX, PRP4K, PTEN, PTK2, PTK2B, PTK6, PTPN1, PTPN11, PTPN12, PTPN18, PTPN23, PTPN5, PTPN6, PTPRA, PTPRE, PTPRF, PTPRK, PTPRR, PTTG1IP, PXN, PYGB, RAB5A, RAC1, RACGAP1, RAF1, RALB, RALBP1, RALGDS, RASA1, RBBP7, RBCK1, RBM3, RELA, REPS1, REPS2, RFXANK, RGS16, RHOA, RIN1, RIPK1, RPL30, RPLP0, RPS10, RPS2, RPS27L, RPS6KA1, RPS6KA2, RPS6KA3, RPS6KA5, RPS6KB1, RPY, S100A10, S100A11, S100A14, SCAMP3, SCRIB, SDC1, SDC3, SDC4, SDCBP, SERPINB3, SFPQ, SH2B1, SH2D2A, SH2D3C, SH3BGRL, SH3GL2, SH3GL3, SH3KBP1, SHB, SHC1, SIAH1, SIAH2, SIRPA, SLC12A7, SLC25A6, SLC38A2, SLC5A5, SLITRK6, SMAD2, SMAD3, SMU1, SNCA, SNRPD2, SNX33, SNX5, SOCS1, SOCS3, SOS1, SOS2, SP1, SPART, SPRY1, SPRY2, SPRY3, SPRY4, SRC, SRI, STAM, STAM2, STAT1, STAT2, STAT3, STAT5A, STAT5B, STIP1, STK11, STX4, STXBP1, TAGLN2, TFG, TFRC, TGIF1, TJP2, TKT, TLN1, TNIP1, TNK2, TNS1, TNS2, TNS3, TNS4, TOLLIP, TOM1, TOM1L1, TOM1L2, TP53, TRIM29, TRIP6, TYK2, UBASH3B, UBB, USP31, USP6NL, VASP, VAV1, VAV2, VAV3, VCL, VIM, WASL, WBP2, WNK1, YWHAB, YWHAZ, ZDHHC5, ZFYVE16, ZPR1

Pathway: EGFR1
NetPath / Institute of Bioinformatics